Early MK
Organism: Homo sapiens
Source: CellTypist, cell type

Members (6):
1. CCDC175, CMTM5, CTAG2, PF4, SELP, TRAV24